SynGO synapse annotation of Sparcl1
Organism: Mus musculus
Type: Gene Ontology causal activity model
Rationale: Using heterologous expression systems (HEK293 or COS cells) in combination with primary cultures of retina ganglia cells, the authors show that hevin bridges NRX1alpha and NL1B (Fig. 4). Fig. 5 shows using respective mouse mutants that hevin indeed is required for thalamocortical synapse formation.. Experimental description: " Excitatory synaptic circuitry within the mouse V1 cortex". Figure legend Fig. 5, p. 190 5/9/2017 Pim - The species of the over-expressed hevin is not mentioned in the paper.
Gene products: Sparcl1

Annotated activities:
1. activity of Sparcl1 [cell-based assay, confocal microscopy, direct assay, immunodetection assay, knockout, over expression analysis: PMID 26771491]
   part of: synaptic membrane adhesion (occurs in glutamatergic synapse (part of dorsal plus ventral thalamus)) [PMID 26771491]